Pathway figure: Proposed model illustrating the multiple signaling pathways by which PGRN (Atsttrin as well) exerts its anti-inflammatory actions
Paper: New discovery rarely runs smooth: an update on progranulin/TNFR interactions. Betty C. Wang, et al. Protein Cell. 2015 Nov;6(11):792-803. PMC4624682, Figure 5
Possible Homo sapiens genes, matched automatically to the figure's text: FOXP3, TRAF2, TRADD

Caption: A proposed model illustrating the multiple signaling pathways by which PGRN (Atsttrin as well) exerts its anti-inflammatory actions. PGRN (Atsttrin) binds to TNFR2 and recruits unknown component, indicated by “X”, to the receptor complex(s), followed by the activation of anti-inflammatory pathway. In addition, PGRN (Atsttrin) antagonizes TNF/TNFR1 and TL1A/DR3 signaling and inhibits their inflammatory activities
